RHEA:10164: phosphopyruvate hydratase (part 1 of 3)

Enzyme classification: EC 4.2.1.11, phosphopyruvate hydratase
Equation: (2R)-2-phosphoglycerate = phosphoenolpyruvate + H2O
Left side:
- (2R)-2-phosphoglycerate [2-phosphonato-D-glycerate(3−)]: CHEBI:58289; formula C3H4O7P, charge -3; SMILES O=C([O-])[C@@H](CO)OP(=O)([O-])[O-]
Right side:
- phosphoenolpyruvate [phosphonatoenolpyruvate]: CHEBI:58702; formula C3H2O6P, charge -3; SMILES C=C(OP(=O)([O-])[O-])C(=O)[O-]
- H2O [water]: CHEBI:15377; formula H2O, charge 0; SMILES O
Reaction SMILES (left to right): O=C([O-])[C@@H](CO)OP(=O)([O-])[O-]>>C=C(OP(=O)([O-])[O-])C(=O)[O-].[H]O[H]
Status: approved, chemically balanced.
Gene Ontology function: GO:0004634 phosphopyruvate hydratase activity
Cross-references: M-CSA M0311; Reactome R-HSA-71660.5; Reactome R-HSA-70494.5; EcoCyc 2PGADEHYDRAT-RXN; MetaCyc 2PGADEHYDRAT-RXN; KEGG R00658

Enzymes curated in Swiss-Prot (920 proteins, 878 organisms):
- Aeromonas hydrophila: eno, Enolase (Q8GE63; physiological direction left-to-right; experimental; PMID:12668143)
- Arabidopsis thaliana (Mouse-ear cress): ENO2, Bifunctional enolase 2/transcriptional activator (P25696; physiological direction left-to-right; experimental; PMID:12032082); ENO1, Enolase 1, chloroplastic (Q9C9C4; experimental; PMID:19223001); ENO3, Cytosolic enolase 3 (Q9ZW34)
- Bacillus subtilis (strain 168): eno, Enolase (P37869; physiological direction left-to-right; experimental; PMID:9988532)
- Candida albicans (strain SC5314 / ATCC MYA-2876) (Yeast): ENO1, Enolase 1 (P30575; experimental; PMID:1400228)
- Chloroflexus aurantiacus (strain ATCC 29366 / DSM 635 / J-10-fl): eno, Enolase (A9WCM4; physiological direction left-to-right and right-to-left; experimental; PMID:26082925)
- Entamoeba histolytica (strain ATCC 30459 / HM-1:IMSS / ABRM): ENO, Enolase 1 (P51555; physiological direction left-to-right and right-to-left; experimental; PMID:15794763)
- Enterococcus hirae: eno, Enolase (Q8GR70; physiological direction left-to-right; experimental; PMID:12869539)
- Escherichia coli (strain K12): eno, Enolase (P0A6P9; physiological direction left-to-right and right-to-left; experimental; PMID:2513001, PMID:30714720, PMID:4942326)
- Homo sapiens (Human): ENO4, Enolase 4 (A6NNW6; physiological direction left-to-right and right-to-left; by similarity); ENO1, Alpha-enolase (P06733; physiological direction left-to-right and right-to-left; experimental; PMID:1369209, PMID:29775581); ENO2, Gamma-enolase (P09104; physiological direction left-to-right and right-to-left; by similarity); ENO3, Beta-enolase (P13929; physiological direction left-to-right and right-to-left; by similarity)
- Mycobacterium tuberculosis (strain ATCC 25618 / H37Rv): eno, Enolase (P9WNL1; physiological direction left-to-right and right-to-left; experimental; PMID:27569900, PMID:37385399, PMID:37860976)
- Mycoplasmoides gallisepticum (strain R(low / passage 15 / clone 2)) (Mycoplasma gallisepticum): eno, Enolase (Q7NAY0; physiological direction left-to-right; experimental; PMID:21664449)
- Nitratidesulfovibrio vulgaris (strain DSM 19637 / Miyazaki F) (Desulfovibrio vulgaris): eno, Enolase (O32513; physiological direction left-to-right and right-to-left; experimental; PMID:14746912)
- Plasmodium falciparum (isolate 3D7): ENO, Enolase (Q8IJN7; physiological direction left-to-right and right-to-left; experimental; PMID:19268421, PMID:25787157)
- Plasmodium falciparum (isolate NF54): ENO, Enolase (W7JLR6; physiological direction left-to-right and right-to-left; experimental; PMID:15606772)
- Proteus mirabilis (strain HI4320): eno, Enolase (B4EUF7; physiological direction left-to-right; experimental; PMID:31328167)
- Rattus norvegicus (Rat): Eno1, Alpha-enolase (P04764; physiological direction left-to-right and right-to-left; experimental; PMID:8594891); Eno2, Gamma-enolase (P07323; physiological direction left-to-right and right-to-left; by similarity); Eno3, Beta-enolase (P15429; physiological direction left-to-right and right-to-left; experimental; PMID:8594891)
- Solanum lycopersicum (Tomato) (Lycopersicon esculentum): PGH1, Enolase (P26300; physiological direction left-to-right; experimental; PMID:1841726)
- Staphylococcus aureus: eno, Enolase (O69174; physiological direction left-to-right; experimental; PMID:26627653)
- Streptococcus pneumoniae serotype 4 (strain ATCC BAA-334 / TIGR4): eno, Enolase (Q97QS2; physiological direction left-to-right; experimental; PMID:11442827, PMID:12435062)
- Streptococcus pyogenes serotype M6 (strain ATCC BAA-946 / MGAS10394): eno, Enolase (Q5XD01; physiological direction left-to-right; experimental; PMID:14688086, PMID:9603964)
- Synechococcus elongatus (strain ATCC 33912 / PCC 7942 / FACHB-805) (Anacystis nidulans R2): eno, Enolase (Q31QJ8; physiological direction left-to-right; experimental; PMID:35400670)
- Thermotoga maritima (strain ATCC 43589 / DSM 3109 / JCM 10099 / NBRC 100826 / MSB8): eno, Enolase (P42848; physiological direction left-to-right; experimental; PMID:7757011)
- Verticillium dahliae (strain VdLs.17 / ATCC MYA-4575 / FGSC 10137) (Verticillium wilt): VDAG_03029, Enolase (G2X006; experimental; PMID:37563142)
- Vibrio parahaemolyticus serotype O3:K6 (strain RIMD 2210633): eno, Enolase (Q87LQ0; physiological direction left-to-right; experimental; PMID:24430205)
- Zymomonas mobilis subsp. mobilis (strain ATCC 31821 / ZM4 / CP4): eno, Enolase (P33675; physiological direction left-to-right; experimental; PMID:3026343)
- Acaryochloris marina (strain MBIC 11017): eno, Enolase (B0C9F0; by sequence model)
- Acetivibrio thermocellus (strain ATCC 27405 / DSM 1237 / JCM 9322 / NBRC 103400 / NCIMB 10682 / NRRL B-4536 / VPI 7372) (Clostridium thermocellum): eno, Enolase (A3DBQ5; by sequence model)
- Acholeplasma laidlawii (strain PG-8A): eno, Enolase (A9NF93; by sequence model)
- Acidiphilium cryptum (strain JF-5): eno, Enolase (A5FUW3; by sequence model)
- Acidithiobacillus ferrooxidans (strain ATCC 23270 / DSM 14882 / CIP 104768 / NCIMB 8455) (Ferrobacillus ferrooxidans (strain ATCC 23270)): eno, Enolase (B7J6R4; by sequence model)
- Acidithiobacillus ferrooxidans (strain ATCC 53993 / BNL-5-31) (Leptospirillum ferrooxidans (ATCC 53993)): eno, Enolase (B5EPM7; by sequence model)
- Acidobacterium capsulatum (strain ATCC 51196 / DSM 11244 / BCRC 80197 / JCM 7670 / NBRC 15755 / NCIMB 13165 / 161): eno, Enolase (C1F9E6; by sequence model)
- Acidothermus cellulolyticus (strain ATCC 43068 / DSM 8971 / 11B): eno, Enolase (A0LW71; by sequence model)
- Acidovorax ebreus (strain TPSY) (Diaphorobacter sp. (strain TPSY)): eno, Enolase (B9MEQ4; by sequence model)
- Acidovorax sp. (strain JS42): eno, Enolase (A1W4R1; by sequence model)
- Acinetobacter baumannii (strain AB0057): eno, Enolase (B7I918; by sequence model)
- Acinetobacter baumannii (strain AB307-0294): eno, Enolase (B7H227; by sequence model)
- Acinetobacter baumannii (strain ACICU): eno, Enolase (B2I2A5; by sequence model)
- Acinetobacter baumannii (strain ATCC 17978 / DSM 105126 / CIP 53.77 / LMG 1025 / NCDC KC755 / 5377): eno, Enolase (A3M5Y1; by sequence model)
- Acinetobacter baumannii (strain AYE): eno, Enolase (B0V677; by sequence model)
- Acinetobacter baumannii (strain SDF): eno, Enolase (B0VQI4; by sequence model)
- Acinetobacter baylyi (strain ATCC 33305 / BD413 / ADP1): eno, Enolase (Q6FAT9; by sequence model)
- Actinobacillus pleuropneumoniae serotype 3 (strain JL03): eno, Enolase (B0BQ53; by sequence model)
- Actinobacillus pleuropneumoniae serotype 5b (strain L20): eno, Enolase (A3N1B9; by sequence model)
- Actinobacillus pleuropneumoniae serotype 7 (strain AP76): eno, Enolase (B3GY00; by sequence model)
- Actinobacillus succinogenes (strain ATCC 55618 / DSM 22257 / CCUG 43843 / 130Z): eno, Enolase (A6VR00; by sequence model)
- Aeromonas hydrophila subsp. hydrophila (strain ATCC 7966 / DSM 30187 / BCRC 13018 / CCUG 14551 / JCM 1027 / KCTC 2358 / NCIMB 9240 / NCTC 8049): eno, Enolase (A0KGH3; by sequence model)
- Aeromonas salmonicida (strain A449): eno, Enolase (A4SRC1; by sequence model)
- Aeropyrum pernix (strain ATCC 700893 / DSM 11879 / JCM 9820 / NBRC 100138 / K1): eno, Enolase (Q9Y927; by sequence model)
- Afipia carboxidovorans (strain ATCC 49405 / DSM 1227 / KCTC 32145 / OM5) (Oligotropha carboxidovorans): eno, Enolase (B6JFY2; by sequence model)
- Agrobacterium fabrum (strain C58 / ATCC 33970) (Agrobacterium tumefaciens (strain C58)): eno, Enolase (Q8UFH1; by sequence model)
- Albidiferax ferrireducens (strain ATCC BAA-621 / DSM 15236 / T118) (Rhodoferax ferrireducens): eno, Enolase (Q21V37; by sequence model)
- Alcanivorax borkumensis (strain ATCC 700651 / DSM 11573 / NCIMB 13689 / SK2): eno, Enolase (Q0VQD6; by sequence model)
- Aliarcobacter butzleri (strain RM4018) (Arcobacter butzleri): eno, Enolase (A8EWY0; by sequence model)
- Aliivibrio fischeri (strain ATCC 700601 / ES114) (Vibrio fischeri): eno, Enolase (Q5E326; by sequence model)
- Aliivibrio fischeri (strain MJ11) (Vibrio fischeri): eno, Enolase (B5FAF9; by sequence model)
- Aliivibrio salmonicida (strain LFI1238) (Vibrio salmonicida (strain LFI1238)): eno, Enolase (B6EKL8; by sequence model)
- Alkalilimnicola ehrlichii (strain ATCC BAA-1101 / DSM 17681 / MLHE-1): eno, Enolase (Q0A7K4; by sequence model)
- Alkaliphilus metalliredigens (strain QYMF): eno, Enolase (A6TU30; by sequence model)
- Alkaliphilus oremlandii (strain OhILAs) (Clostridium oremlandii (strain OhILAs)): eno, Enolase (A8MFY2; by sequence model)
- Alligator mississippiensis (American alligator): Enolase (P42897); Alpha-enolase (Q9PVK2; physiological direction left-to-right and right-to-left; by similarity)
- Alnus glutinosa (European alder) (Betula alnus var. glutinosa): PGH1, Enolase (Q43321)
- Alternaria alternata (Alternaria rot fungus) (Torula alternata): ENO, Enolase (Q9HDT3)
- Alteromonas mediterranea (strain DSM 17117 / CIP 110805 / LMG 28347 / Deep ecotype): eno, Enolase (B4RVU5; by sequence model)
- Amoebophilus asiaticus (strain 5a2): eno, Enolase (B3EUH8; by sequence model)
- Anaeromyxobacter dehalogenans (strain 2CP-C): eno, Enolase (Q2IID9; by sequence model)
- Anaeromyxobacter dehalogenans (strain ATCC BAA-258 / DSM 21875 / 2CP-1): eno, Enolase (B8JAC4; by sequence model)
- Anaeromyxobacter sp. (strain Fw109-5): eno, Enolase (A7HCC4; by sequence model)
- Anaeromyxobacter sp. (strain K): eno, Enolase (B4UDM8; by sequence model)
- Anaplasma marginale (strain St. Maries): eno, Enolase (Q5PAS6; by sequence model)
- Anaplasma phagocytophilum (strain HZ): eno, Enolase (Q2GK24; by sequence model)
- Anas platyrhynchos (Mallard) (Anas boschas): ENO1, Alpha-enolase (P19140; physiological direction left-to-right and right-to-left; by similarity)
- Aquifex aeolicus (strain VF5): eno, Enolase (O66778; by sequence model)
- Archaeoglobus fulgidus (strain ATCC 49558 / DSM 4304 / JCM 9628 / NBRC 100126 / VC-16): eno, Enolase (O29133; by sequence model)
- Aromatoleum aromaticum (strain DSM 19018 / LMG 30748 / EbN1) (Azoarcus sp. (strain EbN1)): eno, Enolase (Q5NZ69; by sequence model)
- Arthrobacter sp. (strain FB24): eno, Enolase (A0JU21; by sequence model)
- Aspergillus fumigatus (strain ATCC MYA-4609 / CBS 101355 / FGSC A1100 / Af293) (Neosartorya fumigata): enoA, Enolase (Q96X30)
- Aspergillus nidulans (strain FGSC A4 / ATCC 38163 / CBS 112.46 / NRRL 194 / M139) (Emericella nidulans): enoA, Enolase (Q5B135)
- Aspergillus oryzae (strain ATCC 42149 / RIB 40) (Yellow koji mold): enoA, Enolase (Q12560)
- Aster yellows witches'-broom phytoplasma (strain AYWB): eno, Enolase (Q2NJ39; by sequence model)
- Azoarcus olearius: eno, Enolase (A1K7F6; by sequence model)
- Azobacteroides pseudotrichonymphae genomovar. CFP2: eno, Enolase (B6YQN5; by sequence model)
- Azorhizobium caulinodans (strain ATCC 43989 / DSM 5975 / JCM 20966 / LMG 6465 / NBRC 14845 / NCIMB 13405 / ORS 571): eno, Enolase (A8IBF3; by sequence model)
- Bacillus anthracis: eno, Enolase (Q81X78; by sequence model)
- Bacillus anthracis (strain A0248): eno, Enolase (C3P0A3; by sequence model)
- Bacillus anthracis (strain CDC 684 / NRRL 3495): eno, Enolase (C3LDI0; by sequence model)
- Bacillus cereus (strain 03BB102): eno, Enolase (C1EZA0; by sequence model)
- Bacillus cereus (strain AH187): eno, Enolase (B7HW52; by sequence model)
- Bacillus cereus (strain AH820): eno, Enolase (B7JFG3; by sequence model)
- Bacillus cereus (strain ATCC 10987 / NRS 248): eno, Enolase (Q72XY5; by sequence model)
- Bacillus cereus (strain ATCC 14579 / DSM 31 / CCUG 7414 / JCM 2152 / NBRC 15305 / NCIMB 9373 / NCTC 2599 / NRRL B-3711): eno, Enolase (Q815K8; by sequence model)
- Bacillus cereus (strain B4264): eno, Enolase (B7HED2; by sequence model)
- Bacillus cereus (strain G9842): eno, Enolase (B7IP20; by sequence model)
- Bacillus cereus (strain Q1): eno, Enolase (B9J4M4; by sequence model)
- Bacillus cereus (strain ZK / E33L): eno, Enolase (Q631M2; by sequence model)
- Bacillus cytotoxicus (strain DSM 22905 / CIP 110041 / 391-98 / NVH 391-98): eno, Enolase (A7GUR7; by sequence model)
- Bacillus licheniformis (strain ATCC 14580 / DSM 13 / JCM 2505 / CCUG 7422 / NBRC 12200 / NCIMB 9375 / NCTC 10341 / NRRL NRS-1264 / Gibson 46): eno, Enolase (Q65EN2; by sequence model)
- Bacillus mycoides (strain KBAB4) (Bacillus weihenstephanensis): eno, Enolase (A9VQ48; by sequence model)
- Bacillus pumilus (strain SAFR-032): eno, Enolase (A8FHJ0; by sequence model)
- Bacillus thuringiensis (strain Al Hakam): eno, Enolase (A0RKS3; by sequence model)
- Bacillus thuringiensis subsp. konkukian (strain 97-27): eno, Enolase (Q6HBF3; by sequence model)
- Bacillus velezensis (strain DSM 23117 / BGSC 10A6 / LMG 26770 / FZB42) (Bacillus amyloliquefaciens subsp. plantarum): eno, Enolase (A7Z8Y1; by sequence model)
- Bacteroides fragilis (strain ATCC 25285 / DSM 2151 / CCUG 4856 / JCM 11019 / LMG 10263 / NCTC 9343 / Onslow / VPI 2553 / EN-2): eno, Enolase (Q5LG64; by sequence model)
- Bacteroides fragilis (strain YCH46): eno, Enolase (Q8KNX9; by sequence model)
- Bacteroides thetaiotaomicron (strain ATCC 29148 / DSM 2079 / JCM 5827 / CCUG 10774 / NCTC 10582 / VPI-5482 / E50): eno, Enolase (Q89Z05; by sequence model)
- Bartonella bacilliformis (strain ATCC 35685 / KC583 / Herrer 020/F12,63): eno, Enolase (A1US94; by sequence model)
- Bartonella henselae (strain ATCC 49882 / DSM 28221 / CCUG 30454 / Houston 1) (Rochalimaea henselae): eno, Enolase (Q8L202; by sequence model)
- Bartonella quintana (strain Toulouse) (Rochalimaea quintana): eno, Enolase (Q6G173; by sequence model)
- Bartonella tribocorum (strain DSM 28219 / CCUG 45778 / CIP 105476 / IBS 506): eno, Enolase (A9IS50; by sequence model)
- Baumannia cicadellinicola subsp. Homalodisca coagulata: eno, Enolase (Q1LTN8; by sequence model)
- Bdellovibrio bacteriovorus (strain ATCC 15356 / DSM 50701 / NCIMB 9529 / HD100): eno, Enolase (Q6MPQ2; by sequence model)
- Beijerinckia indica subsp. indica (strain ATCC 9039 / DSM 1715 / NCIMB 8712): eno, Enolase (B2IKR4; by sequence model)
- Beutenbergia cavernae (strain ATCC BAA-8 / DSM 12333 / CCUG 43141 / JCM 11478 / NBRC 16432 / NCIMB 13614 / HKI 0122): eno, Enolase (C5C093; by sequence model)
- Bifidobacterium adolescentis (strain ATCC 15703 / DSM 20083 / NCTC 11814 / E194a): eno, Enolase (A1A143; by sequence model)
- Bifidobacterium animalis subsp. lactis (strain AD011): eno, Enolase (B8DTI9; by sequence model)
- Bifidobacterium longum (strain DJO10A): eno, Enolase (B3DSV2; by sequence model)
- Bifidobacterium longum (strain NCC 2705): eno, Enolase (Q8G5I9; by sequence model)
- Bifidobacterium longum subsp. infantis (strain ATCC 15697 / DSM 20088 / JCM 1222 / NCTC 11817 / S12): eno, Enolase (B7GTK2; by sequence model)
- Blochmanniella floridana: eno, Enolase (Q7VQH3; by sequence model)
- Blochmanniella pennsylvanica (strain BPEN): eno, Enolase (Q493N5; by sequence model)
- Bordetella avium (strain 197N): eno, Enolase (Q2L088; by sequence model)
- Bordetella bronchiseptica (strain ATCC BAA-588 / NCTC 13252 / RB50) (Alcaligenes bronchisepticus): eno, Enolase (Q7WD75; by sequence model)
- Bordetella parapertussis (strain 12822 / ATCC BAA-587 / NCTC 13253): eno, Enolase (Q7W5N9; by sequence model)
- Bordetella pertussis (strain Tohama I / ATCC BAA-589 / NCTC 13251): eno, Enolase (Q7VW79; by sequence model)
- Bordetella petrii (strain ATCC BAA-461 / DSM 12804 / CCUG 43448 / CIP 107267 / Se-1111R): eno, Enolase (A9IIP8; by sequence model)
- Borrelia duttonii (strain Ly): eno, Enolase (B5RLS2; by sequence model)
- Borrelia garinii subsp. bavariensis (strain ATCC BAA-2496 / DSM 23469 / PBi) (Borreliella bavariensis): eno, Enolase (Q661T0; by sequence model)
- Borrelia hermsii (strain HS1 / DAH): eno, Enolase (B2S044; by sequence model)
- Borrelia recurrentis (strain A1): eno, Enolase (B5RRF1; by sequence model)
- Borreliella afzelii (strain PKo) (Borrelia afzelii): eno, Enolase (Q0SNH5; by sequence model)
- Borreliella burgdorferi (strain ATCC 35210 / DSM 4680 / CIP 102532 / B31) (Borrelia burgdorferi): eno, Enolase (O51312; by sequence model)
- Borreliella burgdorferi (strain ZS7) (Borrelia burgdorferi): eno, Enolase (B7J1R2; by sequence model)
- Bos taurus (Bovine): ENO3, Beta-enolase (Q3ZC09; physiological direction left-to-right and right-to-left; by similarity); ENO1, Alpha-enolase (Q9XSJ4; physiological direction left-to-right and right-to-left; by similarity)
- Bradyrhizobium diazoefficiens (strain JCM 10833 / BCRC 13528 / IAM 13628 / NBRC 14792 / USDA 110): eno, Enolase (Q89KV6; by sequence model)
- Bradyrhizobium sp. (strain BTAi1 / ATCC BAA-1182): eno, Enolase (A5EK13; by sequence model)
- Bradyrhizobium sp. (strain ORS 278): eno, Enolase (A4YVC0; by sequence model)
- Brevibacillus brevis (strain 47 / JCM 6285 / NBRC 100599): eno, Enolase (C0Z6L3; by sequence model)
- Brucella abortus (strain 2308): eno, Enolase (Q2YPV0; by sequence model)
- Brucella abortus (strain S19): eno, Enolase (B2S5Y3; by sequence model)
- Brucella abortus biovar 1 (strain 9-941): eno, Enolase (Q57D07; by sequence model)
- Brucella anthropi (strain ATCC 49188 / DSM 6882 / CCUG 24695 / JCM 21032 / LMG 3331 / NBRC 15819 / NCTC 12168 / Alc 37) (Ochrobactrum anthropi): eno, Enolase (A6X0L8; by sequence model)
- Brucella canis (strain ATCC 23365 / NCTC 10854 / RM-666): eno, Enolase (A9M5E5; by sequence model)
- Brucella melitensis biotype 1 (strain ATCC 23456 / CCUG 17765 / NCTC 10094 / 16M): eno, Enolase (Q8YHF0; by sequence model)
- Brucella melitensis biotype 2 (strain ATCC 23457): eno, Enolase (C0RJA3; by sequence model)
- Brucella ovis (strain ATCC 25840 / 63/290 / NCTC 10512): eno, Enolase (A5VQQ7; by sequence model)
- Brucella suis (strain ATCC 23445 / NCTC 10510): eno, Enolase (B0CGT2; by sequence model)
- Brucella suis biovar 1 (strain 1330): eno, Enolase (Q8G0G3; by sequence model)
- Buchnera aphidicola subsp. Acyrthosiphon pisum (strain 5A): eno, Enolase (B8D9J5; by sequence model)
- Buchnera aphidicola subsp. Acyrthosiphon pisum (strain APS) (Acyrthosiphon pisum symbiotic bacterium): eno, Enolase (P57492; by sequence model)
- Buchnera aphidicola subsp. Acyrthosiphon pisum (strain Tuc7): eno, Enolase (B8D7U7; by sequence model)
- Buchnera aphidicola subsp. Baizongia pistaciae (strain Bp): eno, Enolase (P59566; by sequence model)
- Buchnera aphidicola subsp. Cinara cedri (strain Cc): eno, Enolase (Q057H3; by sequence model)
- Buchnera aphidicola subsp. Schizaphis graminum (strain Sg): eno, Enolase (Q8K9E0; by sequence model)
- Burkholderia ambifaria (strain ATCC BAA-244 / DSM 16087 / CCUG 44356 / LMG 19182 / AMMD) (Burkholderia cepacia (strain AMMD)): eno, Enolase (Q0BDS3; by sequence model)
- Burkholderia ambifaria (strain MC40-6): eno, Enolase (B1YT09; by sequence model)
- Burkholderia cenocepacia (strain ATCC BAA-245 / DSM 16553 / LMG 16656 / NCTC 13227 / J2315 / CF5610) (Burkholderia cepacia (strain J2315)): eno, Enolase (B4EDA1; by sequence model)
- Burkholderia cenocepacia (strain HI2424): eno, Enolase (A0K8N1; by sequence model)
- Burkholderia lata (strain ATCC 17760 / DSM 23089 / LMG 22485 / NCIMB 9086 / R18194 / 383): eno, Enolase (Q39EV9; by sequence model)
- Burkholderia mallei (strain ATCC 23344): eno, Enolase (Q62J10; by sequence model)
- Burkholderia mallei (strain NCTC 10229): eno, Enolase (A2SAU7; by sequence model)
- Burkholderia mallei (strain NCTC 10247): eno, Enolase (A3ML77; by sequence model)
- Burkholderia mallei (strain SAVP1): eno, Enolase (A1V5K2; by sequence model)
- Burkholderia multivorans (strain ATCC 17616 / 249): eno, Enolase (A9AGW2; by sequence model)
- Burkholderia orbicola (strain AU 1054): eno, Enolase (Q1BHS0; by sequence model)
- Burkholderia orbicola (strain MC0-3): eno, Enolase (B1JUY6; by sequence model)
- Burkholderia pseudomallei (strain 1106a): eno, Enolase (A3NX13; by sequence model)
- Burkholderia pseudomallei (strain 1710b): eno, Enolase (Q3JQQ6; by sequence model)
- Burkholderia pseudomallei (strain 668): eno, Enolase (A3NB82; by sequence model)
- Burkholderia pseudomallei (strain K96243): eno, Enolase (Q63SQ0; by sequence model)
- Burkholderia thailandensis (strain ATCC 700388 / DSM 13276 / CCUG 48851 / CIP 106301 / E264): eno, Enolase (Q2SXC5; by sequence model)
- Burkholderia vietnamiensis (strain G4 / LMG 22486) (Burkholderia cepacia (strain R1808)): eno, Enolase (A4JFY5; by sequence model)
- Caenorhabditis elegans: enol-1, Enolase (Q27527; by similarity)
- Caldanaerobacter subterraneus subsp. tengcongensis (strain DSM 15242 / JCM 11007 / NBRC 100824 / MB4) (Thermoanaerobacter tengcongensis): eno, Enolase (Q8R967; by sequence model)
- Caldicellulosiruptor bescii (strain ATCC BAA-1888 / DSM 6725 / KCTC 15123 / Z-1320) (Anaerocellum thermophilum): eno, Enolase (B9MS47; by sequence model)
- Caldicellulosiruptor saccharolyticus (strain ATCC 43494 / DSM 8903 / Tp8T 6331): eno, Enolase (A4XKV0; by sequence model)
- Campylobacter concisus (strain 13826): eno, Enolase (A7ZFN1; by sequence model)
- Campylobacter curvus (strain 525.92): eno, Enolase (A7H0M5; by sequence model)
- Campylobacter fetus: eno, Enolase (O30885; by similarity)
- Campylobacter fetus subsp. fetus (strain 82-40): eno, Enolase (A0RMH2; by sequence model)
- Campylobacter hominis (strain ATCC BAA-381 / DSM 21671 / CCUG 45161 / LMG 19568 / NCTC 13146 / CH001A): eno, Enolase (A7I455; by sequence model)
- Campylobacter jejuni (strain RM1221): eno, Enolase (Q5HSC1; by sequence model)
- Campylobacter jejuni subsp. doylei (strain ATCC BAA-1458 / RM4099 / 269.97): eno, Enolase (A7H622; by sequence model)
- Campylobacter jejuni subsp. jejuni serotype O:2 (strain ATCC 700819 / NCTC 11168): eno, Enolase (P42448; by sequence model)
- Campylobacter jejuni subsp. jejuni serotype O:23/36 (strain 81-176): eno, Enolase (A1W1S4; by sequence model)
- Campylobacter jejuni subsp. jejuni serotype O:6 (strain 81116 / NCTC 11828): eno, Enolase (A8FNY3; by sequence model)
- Campylobacter lari (strain RM2100 / D67 / ATCC BAA-1060): eno, Enolase (B9KEN0; by sequence model)
- Candida glabrata (strain ATCC 2001 / BCRC 20586 / JCM 3761 / NBRC 0622 / NRRL Y-65 / CBS 138) (Yeast) (Nakaseomyces glabratus): ENO2, Enolase 2 (Q6FQY4); ENO1, Enolase 1 (Q6FTW6)
- Carboxydothermus hydrogenoformans (strain ATCC BAA-161 / DSM 6008 / Z-2901): eno, Enolase (Q3AFC8; by sequence model)
- Caulobacter sp. (strain K31): eno, Enolase (B0SYX8; by sequence model)
- Caulobacter vibrioides (strain ATCC 19089 / CIP 103742 / CB 15) (Caulobacter crescentus): eno, Enolase (Q9A7J9; by sequence model)
- Caulobacter vibrioides (strain NA1000 / CB15N) (Caulobacter crescentus): eno, Enolase (B8GW68; by sequence model)
- Cellvibrio japonicus (strain Ueda107) (Pseudomonas fluorescens subsp. cellulosa): eno, Enolase (B3PJB3; by sequence model)
- Cereibacter sphaeroides (strain ATCC 17023 / DSM 158 / JCM 6121 / CCUG 31486 / LMG 2827 / NBRC 12203 / NCIMB 8253 / ATH 2.4.1.) (Rhodobacter sphaeroides): eno, Enolase (Q3J3H9; by sequence model)
- Cereibacter sphaeroides (strain ATCC 17025 / ATH 2.4.3) (Rhodobacter sphaeroides): eno, Enolase (A4WR18; by sequence model)
- Cereibacter sphaeroides (strain ATCC 17029 / ATH 2.4.9) (Rhodobacter sphaeroides): eno, Enolase (A3PIV3; by sequence model)
- Cereibacter sphaeroides (strain KD131 / KCTC 12085) (Rhodobacter sphaeroides): eno, Enolase (B9KQU4; by sequence model)
- Chelativorans sp. (strain BNC1): eno, Enolase (Q11HU8; by sequence model)
- Chlamydia abortus (strain DSM 27085 / S26/3) (Chlamydophila abortus): eno, Enolase (Q5L4S5; by sequence model)
- Chlamydia caviae (strain ATCC VR-813 / DSM 19441 / 03DC25 / GPIC) (Chlamydophila caviae): eno, Enolase (Q821H7; by sequence model)
- Chlamydia felis (strain Fe/C-56) (Chlamydophila felis): eno, Enolase (Q256G5; by sequence model)
- Chlamydia muridarum (strain MoPn / Nigg): eno, Enolase (Q9PJF3; by sequence model)
- Chlamydia pneumoniae (Chlamydophila pneumoniae): eno, Enolase (Q9Z7A6; by sequence model)
- Chlamydia trachomatis serovar A (strain ATCC VR-571B / DSM 19440 / HAR-13): eno, Enolase (Q3KLB0; by sequence model)
- Chlamydia trachomatis serovar D (strain ATCC VR-885 / DSM 19411 / UW-3/Cx): eno, Enolase (O84591; by sequence model)
- Chlamydia trachomatis serovar L2 (strain ATCC VR-902B / DSM 19102 / 434/Bu): eno, Enolase (B0B8G1; by sequence model)
- Chlamydia trachomatis serovar L2b (strain UCH-1/proctitis): eno, Enolase (B0BA40; by sequence model)
- Chlamydomonas reinhardtii (Chlamydomonas smithii): ENO, Enolase (P31683)
- Chlorobaculum parvum (strain DSM 263 / NCIMB 8327) (Chlorobium vibrioforme subsp. thiosulfatophilum): eno, Enolase (B3QQT2; by sequence model)
- Chlorobaculum tepidum (strain ATCC 49652 / DSM 12025 / NBRC 103806 / TLS) (Chlorobium tepidum): eno1, Enolase 1 (Q8KB35; by sequence model); eno2, Enolase 2 (Q8KG25; by sequence model)
- Chlorobium chlorochromatii (strain CaD3): eno, Enolase (Q3ATQ5; by sequence model)
- Chlorobium limicola (strain DSM 245 / NBRC 103803 / 6330): eno, Enolase (B3EEQ2; by sequence model)
- Chlorobium luteolum (strain DSM 273 / BCRC 81028 / 2530) (Pelodictyon luteolum): eno, Enolase (Q3B1G7; by sequence model)
- Chlorobium phaeobacteroides (strain BS1): eno, Enolase (B3EL51; by sequence model)
- Chlorobium phaeobacteroides (strain DSM 266 / SMG 266 / 2430): eno, Enolase (A1BD13; by sequence model)
- Chlorobium phaeovibrioides (strain DSM 265 / 1930) (Prosthecochloris vibrioformis (strain DSM 265)): eno, Enolase (A4SGL6; by sequence model)
- Chloroflexus aggregans (strain MD-66 / DSM 9485): eno, Enolase (B8GAX5; by sequence model)
- Chloroherpeton thalassium (strain ATCC 35110 / GB-78): eno, Enolase (B3QXY4; by sequence model)
- Christiangramia forsetii (strain DSM 17595 / CGMCC 1.15422 / KT0803) (Gramella forsetii): eno, Enolase (A0M568; by sequence model)
- Chromohalobacter israelensis (strain ATCC BAA-138 / DSM 3043 / CIP 106854 / NCIMB 13768 / 1H11) (Chromohalobacter salexigens): eno, Enolase (Q1QZX7; by sequence model)
- Citrifermentans bemidjiense (strain ATCC BAA-1014 / DSM 16622 / JCM 12645 / Bem) (Geobacter bemidjiensis): eno, Enolase (B5EGF2; by sequence model)
- Cladosporium herbarum (Davidiella tassiana): ENO, Enolase (P42040)
- Clavibacter michiganensis subsp. michiganensis (strain NCPPB 382): eno, Enolase (A5CTA8; by sequence model)
- Clavibacter sepedonicus (Clavibacter michiganensis subsp. sepedonicus): eno, Enolase (B0RH60; by sequence model)
- Clostridioides difficile (Peptoclostridium difficile): Enolase (Q7M0V7; by similarity)
- Clostridioides difficile (strain 630) (Peptoclostridium difficile): eno, Enolase (Q181T5; by sequence model)
- Clostridium acetobutylicum (strain ATCC 824 / DSM 792 / JCM 1419 / IAM 19013 / LMG 5710 / NBRC 13948 / NRRL B-527 / VKM B-1787 / 2291 / W): eno, Enolase (Q97L52; by sequence model)
- Clostridium beijerinckii (strain ATCC 51743 / NCIMB 8052) (Clostridium acetobutylicum): eno, Enolase (A6LR09; by sequence model)
- Clostridium botulinum (strain 657 / Type Ba4): eno, Enolase (C3KZ49; by sequence model)
- Clostridium botulinum (strain ATCC 19397 / Type A): eno, Enolase (A7FQP0; by sequence model)
- Clostridium botulinum (strain Alaska E43 / Type E3): eno, Enolase (B2UY16; by sequence model)
- Clostridium botulinum (strain Eklund 17B / Type B): eno, Enolase (B2TPW4; by sequence model)
- Clostridium botulinum (strain Kyoto / Type A2): eno, Enolase (C1FQW6; by sequence model)
- Clostridium botulinum (strain Langeland / NCTC 10281 / Type F): eno, Enolase (A7G9Y3; by sequence model)
- Clostridium botulinum (strain Loch Maree / Type A3): eno, Enolase (B1KTJ8; by sequence model)
- Clostridium botulinum (strain Okra / Type B1): eno, Enolase (B1IDB9; by sequence model)
- Clostridium kluyveri (strain ATCC 8527 / DSM 555 / NBRC 12016 / NCIMB 10680 / K1): eno, Enolase (A5N2N5; by sequence model)
- Clostridium kluyveri (strain NBRC 12016): eno, Enolase (B9E6B1; by sequence model)
- Clostridium novyi (strain NT): eno, Enolase (A0PYP4; by sequence model)
- Clostridium perfringens (strain 13 / Type A): eno, Enolase (Q8XKU4; by sequence model)
- Clostridium perfringens (strain ATCC 13124 / DSM 756 / JCM 1290 / NCIMB 6125 / NCTC 8237 / Type A): eno, Enolase (Q0TQZ2; by sequence model)
- Clostridium perfringens (strain SM101 / Type A): eno, Enolase (Q0STE0; by sequence model)
- Clostridium tetani (strain Massachusetts / E88): eno, Enolase (Q898R0; by sequence model)
- Cochliobolus lunatus (Filamentous fungus) (Curvularia lunata): Enolase (Q96VP4)
- Colwellia psychrerythraea (strain 34H / ATCC BAA-681) (Vibrio psychroerythus): eno, Enolase (Q47WR1; by sequence model)
- Corynebacterium aurimucosum (strain ATCC 700975 / DSM 44827 / CIP 107346 / CN-1) (Corynebacterium nigricans): eno, Enolase (C3PFA7; by sequence model)
- Corynebacterium diphtheriae (strain ATCC 700971 / NCTC 13129 / Biotype gravis): eno, Enolase (Q6NI61; by sequence model)
- Corynebacterium efficiens (strain DSM 44549 / YS-314 / AJ 12310 / JCM 11189 / NBRC 100395): eno, Enolase (Q8FQS7; by sequence model)
- Corynebacterium glutamicum (strain ATCC 13032 / DSM 20300 / JCM 1318 / BCRC 11384 / CCUG 27702 / LMG 3730 / NBRC 12168 / NCIMB 10025 / NRRL B-2784 / 534): eno, Enolase (Q8NRS1; by sequence model)
- Corynebacterium glutamicum (strain R): eno, Enolase (A4QCV0; by sequence model)
- Corynebacterium jeikeium (strain K411): eno, Enolase (Q4JU51; by sequence model)
- Corynebacterium kroppenstedtii (strain DSM 44385 / JCM 11950 / CIP 105744 / CCUG 35717): eno, Enolase (C4LHL7; by sequence model)
- Corynebacterium urealyticum (strain ATCC 43042 / DSM 7109): eno, Enolase (B1VFL0; by sequence model)
- Coxiella burnetii (strain CbuG_Q212) (Coxiella burnetii (strain Q212)): eno, Enolase (B6J3X4; by sequence model)
- Coxiella burnetii (strain CbuK_Q154) (Coxiella burnetii (strain Q154)): eno, Enolase (B6J4X4; by sequence model)
- Coxiella burnetii (strain Dugway 5J108-111): eno, Enolase (A9KDH7; by sequence model)
- Coxiella burnetii (strain RSA 331 / Henzerling II): eno, Enolase (A9N9U9; by sequence model)
- Coxiella burnetii (strain RSA 493 / Nine Mile phase I): eno, Enolase (Q83B44; by sequence model)
- Cronobacter sakazakii (strain ATCC BAA-894) (Enterobacter sakazakii): eno, Enolase (A7MQZ0; by sequence model)
- Cryphonectria parasitica (Chestnut blight fungus) (Endothia parasitica): ENO1, Enolase (Q6RG04)
- Cunninghamella elegans: Enolase (O74286)
- Cupriavidus metallidurans (strain ATCC 43123 / DSM 2839 / NBRC 102507 / CH34) (Ralstonia metallidurans): eno2, Enolase 2 (Q1LP64; by sequence model); eno1, Enolase 1 (Q1LPI5; by sequence model)
- Cupriavidus necator (strain ATCC 17699 / DSM 428 / KCTC 22496 / NCIMB 10442 / H16 / Stanier 337) (Ralstonia eutropha): eno, Enolase (Q0KCE2; by sequence model)
- Cupriavidus pinatubonensis (strain JMP 134 / LMG 1197) (Cupriavidus necator (strain JMP 134)): eno, Enolase (Q473G4; by sequence model)
- Cupriavidus taiwanensis (strain DSM 17343 / BCRC 17206 / CCUG 44338 / CIP 107171 / LMG 19424 / R1) (Ralstonia taiwanensis (strain LMG 19424)): eno, Enolase (B3R499; by sequence model)
- Cutibacterium acnes (strain DSM 16379 / KPA171202) (Propionibacterium acnes): eno, Enolase (Q6AAB8; by sequence model)
- Cyanothece sp. (strain PCC 7425 / ATCC 29141): eno, Enolase (B8HQY9; by sequence model)
- Cytophaga hutchinsonii (strain ATCC 33406 / DSM 1761 / CIP 103989 / NBRC 15051 / NCIMB 9469 / D465): eno, Enolase (Q11QE1; by sequence model)
- Danio rerio (Zebrafish) (Brachydanio rerio): eno4, Enolase 4 (Q08BC6; physiological direction left-to-right and right-to-left; by similarity)
- Debaryomyces hansenii (strain ATCC 36239 / CBS 767 / BCRC 21394 / JCM 1990 / NBRC 0083 / IGC 2968) (Yeast) (Torulaspora hansenii): ENO2, Enolase 2 (Q6BI20); ENO1, Enolase 1 (Q6BTB1)
- Dechloromonas aromatica (strain RCB): eno, Enolase (Q47DI1; by sequence model)
- Dehalococcoides mccartyi (strain ATCC BAA-2100 / JCM 16839 / KCTC 5957 / BAV1): eno, Enolase (A5FRM5; by sequence model)
- Dehalococcoides mccartyi (strain ATCC BAA-2266 / KCTC 15142 / 195) (Dehalococcoides ethenogenes (strain 195)): eno, Enolase (Q3Z8W4; by sequence model)
- Dehalococcoides mccartyi (strain CBDB1): eno, Enolase (Q3ZX11; by sequence model)
- Deinococcus deserti (strain DSM 17065 / CIP 109153 / LMG 22923 / VCD115): eno, Enolase (C1CXJ3; by sequence model)
- Deinococcus geothermalis (strain DSM 11300 / CIP 105573 / AG-3a): eno, Enolase (Q1J2H6; by sequence model)
- Deinococcus radiodurans (strain ATCC 13939 / DSM 20539 / JCM 16871 / CCUG 27074 / LMG 4051 / NBRC 15346 / NCIMB 9279 / VKM B-1422 / R1): eno, Enolase (Q9RR60; by sequence model)
- Desulfatibacillum aliphaticivorans: eno, Enolase (B8FKT4; by sequence model)
